Kinase: Akt3 (AKT serine/threonine kinase 3)
Species: Rattus norvegicus
Database: PhosphoSitePlus kinase-substrate dataset
Notation: residue and position, then seven residues on each side, with modifiable residues in lower case

Substrates (1):
- Gja1 (gap junction protein, alpha 1): S373 RAssRAssRPRPDDL (in vivo)
